# UV DNA damage recognition complex DBB1-DBB2
Organism: Homo sapiens
Complex Portal accession: CPX-308
Also called: UV-DDB
Assembly: Heterodimer

Mediates the initial detection of UV light-induced cyclobutane pyrimidine photodimers as part of the nucleotide excision repair (NER) process. Performs a 3D search mechanism, examining sites on DNA in discrete steps before binding as long-lived, non-motile dimers at sites of damage. The complex then constitutively associates with Cullin4A or 4B and RBX1 to form an E3 ligase (CPX-477/CPX-648).

Properties: The complex exists as a monomer (composed of DDB1-DDB2 heterodimer), binding to DNA promotes the dimerization of the complex ([DDB1-DDB2]2) which can then simultaneously bind to two DNA molecules. The UV lesion is held by the WD40 domain of DDB2. Interblade loops of the WD repeat region mediate most of the interaction with DNA, inserting a hairpin into the minor groove, causing unwinding of the DNA around the lesion and extruding the photodimer into a binding pocket. This kinks the duplex by approximately 40 degrees and separates the damaged and undamaged strands.

Gene Ontology: UV-damage excision repair (GO:0070914); nucleus (GO:0005634); damaged DNA binding (GO:0003684)

Components:
1. DDB1 (DNA damage-binding protein 1, UniProt Q16531), 1 copy
2. DDB2 (DNA damage-binding protein 2, UniProt Q92466), 1 copy

Disease: Xeroderma pigmentosum group E [MONDO:0019600] - an autosomal recessive pigmentary skin disorder characterized by solar hypersensitivity of the skin, high predisposition for developing cancers on areas exposed to sunlight and, in some cases, neurological abnormalities. The skin develops marked freckling and other pigmentation abnormalities. XP-E patients show a mild phenotype with minimal or no neurologic features
Reactome: R-HSA-5688955
PDB structures: 3ei4, 3i7l, 4e5z
Evidence: physical interaction evidence used in manual assertion (ECO:0000353); intact:EBI-2213306
References: PMID 19109893, PMID 22822215, PMID 19966799